MNXR165983: UDP-glucose:flavonol-3-O-glucoside 2''-O-beta-D-glucosyltransferase

Reaction: UDP + H(+) + a flavonol 3-O-beta-D-glucosyl-(1->2)-beta-D-glucoside = UDP-alpha-D-glucose + a flavonol 3-O-beta-D-glucoside
Mass and charge balanced.
EC numbers: 2.4.1.239 (flavonol-3-O-glucoside glucosyltransferase)

The same reaction in each source database:
- Rhea 18893: a flavonol 3-O-beta-D-glucoside + UDP-alpha-D-glucose = a flavonol 3-O-beta-D-glucosyl-(1->2)-beta-D-glucoside + UDP + H(+)
- ModelSEED rxn17584 (UDP-glucose:flavonol-3-O-glucoside 2''-O-beta-D-glucosyltransferase; 2.4.1.239-RXN.c; UDP-glucose:flavonol-3-O-beta-D-glucoside 2''-O-beta-D-glucosyltransferase; flavonol-3-O-glucoside glucosyltransferase): Flavonol-3-O-B-D-Glucosides + UDP-GLUCOSE = UDP + Flavonol-glucosyl-glucosides
- ModelSEED rxn42188: UDP-glucose + Flavonol-3-O-B-D-Glucosides = UDP + Flavonol-glucosyl-glucosides
